Possible Homo sapiens genes, matched automatically to the figure's text: TH, MAP2K5, MAP3K2, MAP3K3, MAPK7, BCL2, BAX

Caption: Mechanism of Mn effect on MEK5/ERK5 and apoptosis. The MN9D cells produce a large amount of ROS after manganese exposure; the oxidative stress activates the MEK/ERK5 cascade pathway. Phosphorylation of Bcl-2 by ERK5 reduces Bcl-2’s anti-apoptotic function, while the increased expression of Bax and Caspase-3 after Mn exposure enhances the pro-apoptotic activities. These effects, in combination, lead to a damaged mitochondrial membrane, increased ROS production, and aggravated apoptosis, and functionally reduces DA production and secretion.
Paper: Involvement of MEK5/ERK5 signaling pathway in manganese-induced cell injury in dopaminergic MN9D cells. Hongwei Ding, et al. J Trace Elem Med Biol. ;61:126546-126546. PMC7655554, F10
Pathway figure: Involvement of MEK5/ERK5 signaling pathway in manganese-induced cell injury in dopaminergic MN9D cells
